Pathway: UMP biosynthesis via de novo pathway
Organism: Wolbachia sp. subsp. Drosophila simulans (strain wRi)

Class: Pyrimidine metabolism

Sub-pathway: (S)-dihydroorotate from bicarbonate
Step 2 of 3: Aspartate carbamoyltransferase catalytic subunit, gene pyrB (WRi_008480), UniProt C0R3U0, EC 2.1.3.2
  carbamoyl phosphate + L-aspartate = N-carbamoyl-L-aspartate + phosphate + H(+) [RHEA:20013]
  Evidence for the pathway: by sequence model
Step 3 of 3: Dihydroorotase, gene pyrC (WRi_002190), UniProt C0R5K8, EC 3.5.2.3
  (S)-dihydroorotate + H2O = N-carbamoyl-L-aspartate + H(+) [RHEA:24296]
  Cofactors: Zn(2+)
  Function: Catalyzes the reversible cyclization of carbamoyl aspartate to dihydroorotate.
  Evidence for the pathway: by sequence model
